Disperse Blue 1
Rattus norvegicus, Comparative Toxicogenomics Database, MeSH C048853

Disperse Blue 1 results in increased phosphorylation of protein:
- H2ax (PMID 33211169)

Disperse Blue 1 results in increased expression of protein:
- Krt14 (PMID 33211169)
